Pathway figure: Targeting metabolic pathways for extension of lifespan and healthspan across multiple species
Paper: Targeting metabolic pathways for extension of lifespan and healthspan across multiple species. Andrey A. Parkhitko, et al. Ageing Res Rev. ;64:101188-101188. PMC9038119, F1
Candidate Homo sapiens genes, from OCR of the figure and alias matching: OGA, OGT, AR, GPI, GAPDH, G6PD, UGP2, GBE1, TKT

Caption: Schematic representation of glycolysis and related metabolic pathways. Underlined are metabolites and enzymes that were associated with lifespan extension. Red font color represents downregulation or depletion from food, while green font color represents overexpression or supplementation. Dashed line represents that multiple steps are involved. In the glycolysis pathway, glucose is broken down into pyruvate, producing ATP. Lifespan extension was associated with glycolysis inhibition through the downregulation of hexokinase (HK), glucose isomerase (GPI), glyceraldehyde 3-phosphate dehydrogenase (GAPDH), or phosphoglycerate mutase (PGAM); or through addition of inhibitors such as 2-Deoxyglycose (2-DG) and D-glucosamine (GlcN). The hexosamine pathway converts fructose-6-phosphate to UDP-N-acetylglucosamine (UDP-GlcNAc). Lifespan extension was associated with an increased expression of glutamine-fructose 6-phosphate aminotransferase (GFAT) and O-GlcNAcase (OGA), as well as with added acetylglucosamine (GlcNAc). The methylglyoxal pathway produces methylglyoxal (MGO) from glyceraldehyde-3-phosphate and dihydroxyacetone phosphate (DHAP). While excessive MGO can disrupt protein function, moderate supplementation was associated with increased lifespan in worms. Increased expression of triosephosphate isomerase (TPI) also increased lifespan. The pentose phosphate pathway (PPP) consists of the oxidative and nonoxidative branches. Lifespan extension was associated with downregulation of 6-phosphogluconate dehydrogenase (6PGD), ribose-5-phosphate isomerase (RPI), transketolase (TKT), and transaldolase (TALD-1), as well as with upregulation of glucose-6-phosphate dehydrogenase (G6PD). Downregulation of enzymes responsible for glycogen synthesis (glycogen synthase, GlyS; and 1,4-alpha-glucan branching enzyme 1, GBE1) extended lifespan. Increased levels of trehalose and downregulation of trehalase was associated with extended lifespan in worms.
